MNXR172032: pyrethroid hydrolase

Reaction: 3-(2-Chloro-3,3,3-trifluoroprop-1-en-1-yl)-2,2-dimethylcyclopropanecarboxylate + cyanide + 3-phenoxybenzaldehyde = cyhalothrin + H2O
Not balanced or not checked.
EC numbers: 3.1.1.88 (pyrethroid hydrolase)

The same reaction in each source database:
- SABIO-RK 14125: H2O + Cyhalothrin = Cyanide + 3-Phenoxybenzaldehyde + 3-(2-Chloro-3,3,3-trifluoroprop-1-en-1-yl)-2,2-dimethylcyclopropanecarboxylate
